EC 6.1.1.10: methionine-tRNA ligase (BRENDA) (part 1 of 7)
Reaction: ATP + L-methionine + tRNAMet = AMP + diphosphate + L-methionyl-tRNAMet
Class: Ligases > Forming carbon-oxygen bonds > Ligases forming aminoacyl-tRNA and related compounds
Synonyms: hcMetRS, hmMetRS, MARS, Methionine translase, Methionine--tRNA ligase, Methionyl tRNA synthetase, Methionyl-transfer ribonucleate synthetase, Methionyl-transfer ribonucleic acid synthetase, Methionyl-transfer RNA synthetase, methionyl-tRNA synthetase, methionyl-tRNA synthetase1, MetRS, MetRS1, MetRS2, MetS, More, MRS, Synthetase, methionyl-transfer ribonucleate
BRENDA pathways: methionine metabolism
KEGG pathways: Aminoacyl-tRNA biosynthesis; Selenocompound metabolism
MetaCyc pathways: tRNA charging

Protein in Staphylococcus aureus: studied in [Tandon 2004, Jarvest 2004, Farhanullah 2006, Bharatham 2007, Farhanullah 2008, Green 2009, Critchley 2009]
Natural substrates and products in Staphylococcus aureus: ATP + L-methionine + tRNAMet -> AMP + diphosphate + L-methionyl-tRNAMet [Bharatham 2007, Green 2009, Critchley 2009]
Substrates and products in Staphylococcus aureus: ATP + L-methionine + tRNAMet -> AMP + diphosphate + L-methionyl-tRNAMet [Farhanullah 2008]
Cofactors in Staphylococcus aureus: ATP [Bharatham 2007, Green 2009, Critchley 2009]
Metals and ions in Staphylococcus aureus: Mg2+ [Bharatham 2007]
Inhibitors (-) in Staphylococcus aureus: 1-[1-[2-(2,4-dichloro-phenyl)-5-oxo-oxazol-4-ylidene]-butyl]-azetidine-2-carboxylic acid [1-carbamoyl-2-(4-hydroxy-phenyl)-ethyl]-amide (IC50 is 40 nM) [Tandon 2004]; 1-[1-[2-(2,4-dichloro-phenyl)-5-oxo-oxazol-4-ylidene]-butyl]-pyrrolidine-2-carboxylic acid [1-carbamoyl-2-(4-hydroxy-phenyl)-ethyl]-amide (IC50 is 170 nM) [Tandon 2004]; 1-[1-[2-(2,4-dichloro-phenyl)-5-oxo-oxazol-4-ylidene]-ethyl]-pyrrolidine-2-carboxylic acid [1-carbamoyl-2-(4-hydroxy-phenyl)-ethyl]-amide (IC50 is 340 nM) [Tandon 2004]; 1-[1-[2-(2,4-dichloro-phenyl)-5-oxo-oxazol-4-ylidene]-propyl]-azetidine-2-carboxylic acid [1-carbamoyl-2-(4-hydroxy-phenyl)-ethyl]-amide (IC50 is 18 nM) [Tandon 2004]; 1-[1-[2-(2,4-dichloro-phenyl)-5-oxo-oxazol-4-ylidene]-propyl]-pyrrolidine-2-carboxylic acid [1-carbamoyl-2-(4-hydroxy-phenyl)-ethyl]-amide (IC50 is 180 nM) [Tandon 2004]; 1-[1-[2-(4-bromo-phenyl)-5-oxo-oxazol-4-ylidene]-butyl]-azetidine-2-carboxylic acid [1-carbamoyl-2-(4-hydroxy-phenyl)-ethyl]-amide (IC50 is 87 nM) [Tandon 2004]; 1-[1-[2-(4-bromo-phenyl)-5-oxo-oxazol-4-ylidene]-butyl]-pyrrolidine-2-carboxylic acid [1-carbamoyl-2-(4-hydroxy-phenyl)-ethyl]-amide (IC50 is 760 nM) [Tandon 2004]; 1-[1-[2-(4-bromo-phenyl)-5-oxo-oxazol-4-ylidene]-ethyl]-pyrrolidine-2-carboxylic acid [1-carbamoyl-2-(4-hydroxy-phenyl)-ethyl]-amide (IC50 is 1670 nM) [Tandon 2004]; 1-[1-[2-(4-bromo-phenyl)-5-oxo-oxazol-4-ylidene]-propyl]-azetidine-2-carboxylic acid [1-carbamoyl-2-(4-hydroxy-phenyl)-ethyl]-amide (IC50 is 170 nM) [Tandon 2004]; 1-[1-[2-(4-bromo-phenyl)-5-oxo-oxazol-4-ylidene]-propyl]-pyrrolidine-2-carboxylic acid [1-carbamoyl-2-(4-hydroxy-phenyl)-ethyl]-amide (IC50 is 850 nM) [Tandon 2004]; 1-[2-(2,4-dichloro-phenyl)-5-oxo-oxazol-4-ylidenemethyl]-azetidine-2-carboxylic acid [1-carbamoyl-2-(4-hydroxy-phenyl)-ethyl]-amide (IC50 is 70 nM) [Tandon 2004]; 1-[2-(2,4-dichloro-phenyl)-5-oxo-oxazol-4-ylidenemethyl]-piperidine-3-carboxylic acid [1-carbamoyl-2-(4-hydroxy-phenyl)-ethyl]-amide [Tandon 2004]; 1-[2-(2,4-dichloro-phenyl)-5-oxo-oxazol-4-ylidenemethyl]-piperidine-4-carboxylic acid [1-carbamoyl-2-(4-hydroxy-phenyl)-ethyl]-amide [Tandon 2004]; 1-[2-(2,4-dichloro-phenyl)-5-oxo-oxazol-4-ylidenemethyl]-pyrrolidine-2-carboxylic acid [1-carbamoyl-2-(4-hydroxy-phenyl)-ethyl]-amide (IC50 is 680 nM) [Tandon 2004]; 1-[2-(4-bromo-phenyl)-5-oxo-oxazol-4-ylidenemethyl]-azetidine-2-carboxylic acid [1-carbamoyl-2-(4-hydroxy-phenyl)-ethyl]-amide (IC50 is 510 nM) [Tandon 2004]; 1-[2-(4-bromo-phenyl)-5-oxo-oxazol-4-ylidenemethyl]-piperidine-2-carboxylic acid [1-carbamoyl-2-(4-hydroxy-phenyl)-ethyl]-amide [Tandon 2004]
Inhibitors (-) in Staphylococcus aureus: 1-[2-(4-bromo-phenyl)-5-oxo-oxazol-4-ylidenemethyl]-piperidine-3-carboxylic acid [1-carbamoyl-2-(4-hydroxy-phenyl)-ethyl]-amide [Tandon 2004]; 1-[2-(4-bromo-phenyl)-5-oxo-oxazol-4-ylidenemethyl]-piperidine-4-carboxylic acid [1-carbamoyl-2-(4-hydroxy-phenyl)-ethyl]-amide [Tandon 2004]; 1-[2-(4-bromo-phenyl)-5-oxo-oxazol-4-ylidenemethyl]-pyrrolidine-2-carboxylic acid [1-carbamoyl-2-(4-hydroxy-phenyl)-ethyl]-amide (IC50 is 1100 nM) [Tandon 2004]; 1-[2-(4-dichloro-phenyl)-5-oxo-oxazol-4-ylidenemethyl]-piperidine-2-carboxylic acid [1-carbamoyl-2-(4-hydroxy-phenyl)-ethyl]-amide [Tandon 2004]; 1-[[2-(2,4-dichloro-phenyl)-5-oxo-oxazol-4-ylidene]-phenyl-methyl]-pyrrolidine-2-carboxylic acid [1-carbamoyl-2-(4-hydroxy-phenyl)-ethyl]-amide (IC50 is 430 nM) [Tandon 2004]; 1-[[2-(4-bromo-phenyl)-5-oxo-oxazol-4-ylidene]-phenyl-methyl]-pyrrolidine-2-carboxylic acid [1-carbamoyl-2-(4-hydroxy-phenyl)-ethyl]-amide (IC50 is 810 nM) [Tandon 2004]; structure-activity relationships of inhibitor derived from an oxazolone-dipeptide scaffold [Tandon 2004]; 1-[3-[(3,5-dibromobenzyl)amino]propyl]-3-phenylurea (IC50 is 330 nM) [Jarvest 2004]; 2-([3-[(2,3,5-trichlorobenzyl)amino]propyl]amino)-4H-chromen-4-one (IC50 is 0.001 mM) [Jarvest 2004]; 2-([3-[(2,3,5-trichlorobenzyl)amino]propyl]amino)quinolin-4(1H)-one (IC50 is below 0.3 nM) [Jarvest 2004]; 2-([3-[(2,4-dibromo-6-ethoxybenzyl)amino]propyl]amino)quinazolin-4(1H)-one (IC50 is 9.7 nM) [Jarvest 2004]; 2-([3-[(2,4-dibromo-6-ethoxybenzyl)amino]propyl]amino)thieno[3,2-d]pyrimidin-4(1H)-one (IC50 is 4.9 nM) [Jarvest 2004]; 2-([3-[(2,4-dichloro-6-ethoxybenzyl)amino]propyl]amino)quinazolin-4(1H)-one (IC50 is below 3 nM) [Jarvest 2004]; 2-([3-[(2,4-dichloro-6-ethoxybenzyl)amino]propyl]amino)thieno[3,2-d]pyrimidin-4(1H)-one (IC50 is below 3 nM) [Jarvest 2004]; 2-([3-[(2-bromo-4-chloro-6-ethoxybenzyl)amino]propyl]amino)quinazolin-4(1H)-one (IC50 is below 3 nM) [Jarvest 2004]; 2-([3-[(2-bromo-4-chloro-6-ethoxybenzyl)amino]propyl]amino)thieno[3,2-d]pyrimidin-4(1H)-one (IC50 is below 3 nM) [Jarvest 2004]; 2-([3-[(2-bromo-6-ethoxy-4-methoxybenzyl)amino]propyl]amino)quinazolin-4(1H)-one (IC50 is 7.0 nM) [Jarvest 2004]; 2-([3-[(2-bromo-6-ethoxy-4-methoxybenzyl)amino]propyl]amino)thieno[3,2-d]pyrimidin-4(1H)-one (IC50 is 3.3 nM) [Jarvest 2004]; 2-([3-[(3,4-dichlorobenzyl)amino]propyl]thio)quinolin-4(1H)-one (IC50 is 680 nM) [Jarvest 2004]; 2-([3-[(3,5-dibromobenzyl)amino]propyl]amino)-1,5,6,7-tetrahydro-4H-cyclopenta[d]pyrimidin-4-one (IC50 is 580 nM) [Jarvest 2004]
Inhibitors (-) in Staphylococcus aureus: 2-([3-[(3,5-dibromobenzyl)amino]propyl]amino)-1H-indole-3-carbonitrile (IC50 is 54 nM) [Jarvest 2004]; 2-([3-[(3,5-dibromobenzyl)amino]propyl]amino)-6-phenylpyrimidin-4(1H)-one (IC50 is 0.001 mM) [Jarvest 2004]; 2-([3-[(3,5-dibromobenzyl)amino]propyl]amino)quinazolin-4(1H)-one (IC50 is 8.1 nM) [Jarvest 2004]; 2-([3-[(3,5-dibromobenzyl)amino]propyl]amino)quinolin-4(1H)-one (IC50 is below 3 nM) [Jarvest 2004]; 2-([3-[(3,5-dibromobenzyl)amino]propyl]amino)thieno[2,3-d]pyrimidin-4(1H)-one (IC50 is 150 nM) [Jarvest 2004]; 2-([3-[(3,5-dibromobenzyl)amino]propyl]amino)thieno[3,2-d]pyrimidin-4(1H)-one (IC50 is 3.9 nM) [Jarvest 2004]; 2-([3-[(5,7-dibromo-1,2,3,4-tetrahydroquinolin-4-yl)amino]propyl]amino)thieno[3,2-d]pyrimidin-4(1H)-one (IC50 is 14 nM) [Jarvest 2004]; 2-([3-[(7-bromo-5-chloro-1,2,3,4-tetrahydroquinolin-4-yl)amino]propyl]amino)quinazolin-4(1H)-one (IC50 is 8.2 nM) [Jarvest 2004]; 2-([3-[(7-bromo-5-chloro-1,2,3,4-tetrahydroquinolin-4-yl)amino]propyl]amino)thieno[3,2-d]pyrimidin-4(1H)-one (IC50 is below 3 nM) [Jarvest 2004]; 2-([3-[(7-ethyl-5-iodo-1,2,3,4-tetrahydroquinolin-4-yl)amino]propyl]amino)quinazolin-4(1H)-one (IC50 is 17 nM) [Jarvest 2004]; 2-([3-[(7-ethyl-5-iodo-1,2,3,4-tetrahydroquinolin-4-yl)amino]propyl]amino)thieno[3,2-d]pyrimidin-4(1H)-one (IC50 is below 3 nM) [Jarvest 2004]; 2-chloro-4-[(4-methoxybenzyl)oxy]quinoline [Jarvest 2004]; 2-[3-[(3,4-dichlorobenzyl)amino]propoxy]quinolin-4(1H)-one (IC50 is 38 nM) [Jarvest 2004]; 3-([3-[(2,3,5-trichlorobenzyl)amino]propyl]amino)-1,4-dihydronaphthalen-1-ol (IC50 is 0.0018 mM) [Jarvest 2004]; 4-methoxybenzyloxy-quinoline [Jarvest 2004]; 5-([3-[(3,5-dibromobenzyl)amino]propyl]amino)thieno[3,2-b]pyridin-7(4H)-one (IC50 is 4 nM) [Jarvest 2004]; 6-([3-[(3,5-dibromobenzyl)amino]propyl]amino)thieno[2,3-b]pyridin-4(7H)-one (IC50 is 6.2 nM) [Jarvest 2004]; antibacterial potency of the inhibitors, structure-activity relationships, inhibition mechanism, the quinolone moiety of the right hand side pharmacophore is crucial for enzyme inhibition, overview [Jarvest 2004]; N-(1,4-dihydroquinolin-2-yl)-N'-(2,3,5-trichlorobenzyl)propane-1,3-diamine (IC50 is 0.0001 mM) [Jarvest 2004]; N-(3,5-dibromobenzyl)-N'-1H-imidazo[4,5-b]pyridin-2-ylpropane-1,3-diamine (IC50 is 5.0 nM) [Jarvest 2004]; N-(6,8-dibromo-1,2,3,4-tetrahydroquinolin-4-yl)-N'-1H-imidazo[4,5-b]pyridin-2-ylpropane-1,3-diamine (IC50 is 11 nM) [Jarvest 2004]; N-(7-ethyl-5-iodo-1,2,3,4-tetrahydroquinolin-4-yl)-N'-1H-imidazo[4,5-b]pyridin-2-ylpropane-1,3-diamine (IC50 is 18 nM) [Jarvest 2004]
Inhibitors (-) in Staphylococcus aureus: N-1H-benzimidazol-2-yl-N'-(2,4-dibromo-6-ethoxybenzyl)propane-1,3-diamine (IC50 is 17 nM) [Jarvest 2004]; N-1H-benzimidazol-2-yl-N'-(2,4-dichloro-6-ethoxybenzyl)propane-1,3-diamine (IC50 is below 3 nM) [Jarvest 2004]; N-1H-benzimidazol-2-yl-N'-(2-bromo-4-chloro-6-ethoxybenzyl)propane-1,3-diamine (IC50 is 3.8 nM) [Jarvest 2004]; N-1H-benzimidazol-2-yl-N'-(2-bromo-6-ethoxy-4-methoxybenzyl)propane-1,3-diamine (IC50 is 17 nM) [Jarvest 2004]; N-1H-benzimidazol-2-yl-N'-(3,5-dibromobenzyl)propane-1,3-diamine (IC50 is 29 nM) [Jarvest 2004]; N-1H-benzimidazol-2-yl-N'-(5,7-dibromo-1,2,3,4-tetrahydroquinolin-4-yl)propane-1,3-diamine (IC50 is 14 nM) [Jarvest 2004]; N-1H-benzimidazol-2-yl-N'-(7-ethyl-5-iodo-1,2,3,4-tetrahydroquinolin-4-yl)propane-1,3-diamine (IC50 is 16 nM) [Jarvest 2004]; N-[(4R)-6,8-dibromo-1,2,3,4-tetrahydroquinolin-4-yl]-N'-1H-imidazo[4,5-b]pyridin-2-ylpropane-1,3-diamine (IC50 is 6.3 nM) [Jarvest 2004]; N-[(4S)-6,8-dibromo-1,2,3,4-tetrahydroquinolin-4-yl]-N'-1H-imidazo[4,5-b]pyridin-2-ylpropane-1,3-diamine (IC50 is 48 nM) [Jarvest 2004]; [3-[4-(4-Methoxy-benzyloxy)-quinolin-2-ylsulfanyl]-propyl]-carbamic acid tert-butyl ester [Jarvest 2004]; 2-[3-(3,4-dichlorobenzylamino)-1-hydroxymethylpropylamino]-1H-quinolin-4-one [Farhanullah 2006]; 2-[3-(3,4-dichlorobenzylamino)-2-hydroxypropylamino]-1H-quinolin-4-one [Farhanullah 2006]; 2-[3-(3,4-dichlorobenzylamino)-2-methoxypropylamino]-1H-quinolin-4-one [Farhanullah 2006]; 2-[3-(3,4-dichlorobenzylamino)-4-hydroxybutylamino]-1H-quinolin-4-one [Farhanullah 2006]; 2-[3-(3,4-dichlorobenzylamino)-propylamino]-1H-quinolin-4-one [Farhanullah 2006]; 4-[3-(3,4-dichlorobenzylamino)propylamino]-1H-quinolin-2-one [Farhanullah 2006]; in vitro minimum inhibitory concentrations of quinoline compounds with different strains of Staphylococcus aureus, structure-activity relationships [Farhanullah 2006]; inhibitor screening, hstructures, omology modeling, molecular docking studies, and computational development of pharmacophore models, overview; inhibitor screening, structures, homology modeling, molecular docking studies, and computational development of pharmacophore models, overview [Bharatham 2007]; 2-[2-allyloxy-3-(3,4-dichlorobenzylamino)-propylamino]-1H-quinolin-4-one [Farhanullah 2008]; 2-[2-amino-3-(3,4-dichlorobenzylamino)-propylamino]-1H-quinolin-4-one tri(trifluoroacetic acid) [Farhanullah 2008]; 2-[2-benzyloxy-3-(3,4-dichlorobenzylamino)-propylamino]-1H-quinolin-4-one [Farhanullah 2008]
Inhibitors (-) in Staphylococcus aureus: 2-[3-(3,4-dichlorobenzylamino)-2-dimethylaminopropylamino]-1H-quinolin-4-one [Farhanullah 2008]; 2-[3-(3,4-dichlorobenzylamino)-2-ethoxypropylamino]-1H-quinolin-4-one [Farhanullah 2008]; 2-[3-(3,4-dichlorobenzylamino)-2-hydroxymethylpropylamino]-1H-quinolin-4-one [Farhanullah 2008]; 2-[3-(3,4-dichlorobenzylamino)-2-isopropoxy-propylamino]-1H-quinolin-4-one [Farhanullah 2008]; 2-[3-(3,4-dichlorobenzylamino)-2-methoxymethylpropylamino]-1H-quinolin-4-one [Farhanullah 2008]; 2-[3-(3,4-dichlorobenzylamino)-2-propylamino]-1H-quinolin-4-one [Farhanullah 2008]; 2-[3-[bis-(3,4-dichlorobenzyl)-amino]-2-dimethylamino-propylamino]-1H-quinolin-4-one [Farhanullah 2008]; benzoic acid 1-[(3,4-dichlorobenzylamino)-methyl]-2-(4-oxo-1,4-dihydroquinolin-2-ylamino)-ethyl ester [Farhanullah 2008]; [1-[(3,4-dichlorobenzylamino)-methyl]-2-(4-oxo-1,4-dihydroquinolin-2-ylamino)ethyl]-carbamic acid tert-butyl ester [Farhanullah 2008]; REP8839 [Green 2009]; REP3123 [Critchley 2009]
Ki in Staphylococcus aureus: 0.00000001 mM for REP8839 (wild-type) [Green 2009]; 0.00000004 mM for REP8839 (mutant L213W) [Green 2009]; 0.00000006 mM for REP8839 (mutant A247E) [Green 2009]; 0.00000008 mM for REP8839 (mutant I57N) [Green 2009]; 0.00000011 mM for REP8839 (mutant V108M) [Green 2009]; 0.00000051 mM for REP8839 (mutant G223C) [Green 2009]; 0.000015 mM for REP8839 (mutant I57N/V242F) [Green 2009]; 0.00006 mM for REP8839 (mutant I57N/A247E) [Green 2009]; 0.000085 mM for REP8839 (mutant G54S) [Green 2009]; 0.00035 mM for REP8839 (mutant I57N/I238F) [Green 2009]; 0.0009 mM for REP8839 (mutant I57N/G54S) [Green 2009]; 0.0019 mM for REP8839 (mutant G54A/A64P) [Green 2009]; 0.000000017 mM for REP3123 [Critchley 2009]
IC50 in Staphylococcus aureus: 0.000018 mM for 1-[1-[2-(2,4-dichloro-phenyl)-5-oxo-oxazol-4-ylidene]-propyl]-azetidine-2-carboxylic acid [1-carbamoyl-2-(4-hydroxy-phenyl)-ethyl]-amide (IC50 is 18 nM) [Tandon 2004]; 0.00004 mM for 1-[1-[2-(2,4-dichloro-phenyl)-5-oxo-oxazol-4-ylidene]-butyl]-azetidine-2-carboxylic acid [1-carbamoyl-2-(4-hydroxy-phenyl)-ethyl]-amide (IC50 is 40 nM) [Tandon 2004]; 0.00007 mM for 1-[2-(2,4-dichloro-phenyl)-5-oxo-oxazol-4-ylidenemethyl]-azetidine-2-carboxylic acid [1-carbamoyl-2-(4-hydroxy-phenyl)-ethyl]-amide (IC50 is 70 nM) [Tandon 2004]; 0.000087 mM for 1-[1-[2-(4-bromo-phenyl)-5-oxo-oxazol-4-ylidene]-butyl]-azetidine-2-carboxylic acid [1-carbamoyl-2-(4-hydroxy-phenyl)-ethyl]-amide (IC50 is 87 nM) [Tandon 2004]; 0.00017 mM for 1-[1-[2-(2,4-dichloro-phenyl)-5-oxo-oxazol-4-ylidene]-butyl]-pyrrolidine-2-carboxylic acid [1-carbamoyl-2-(4-hydroxy-phenyl)-ethyl]-amide (IC50 is 170 nM) [Tandon 2004]; 0.00017 mM for 1-[1-[2-(4-bromo-phenyl)-5-oxo-oxazol-4-ylidene]-propyl]-azetidine-2-carboxylic acid [1-carbamoyl-2-(4-hydroxy-phenyl)-ethyl]-amide (IC50 is 170 nM) [Tandon 2004]; 0.00018 mM for 1-[1-[2-(2,4-dichloro-phenyl)-5-oxo-oxazol-4-ylidene]-propyl]-pyrrolidine-2-carboxylic acid [1-carbamoyl-2-(4-hydroxy-phenyl)-ethyl]-amide (IC50 is 180 nM) [Tandon 2004]; 0.00034 mM for 1-[1-[2-(2,4-dichloro-phenyl)-5-oxo-oxazol-4-ylidene]-ethyl]-pyrrolidine-2-carboxylic acid [1-carbamoyl-2-(4-hydroxy-phenyl)-ethyl]-amide (IC50 is 340 nM) [Tandon 2004]; 0.00043 mM for 1-[[2-(2,4-dichloro-phenyl)-5-oxo-oxazol-4-ylidene]-phenyl-methyl]-pyrrolidine-2-carboxylic acid [1-carbamoyl-2-(4-hydroxy-phenyl)-ethyl]-amide (IC50 is 430 nM) [Tandon 2004]; 0.00051 mM for 1-[2-(4-bromo-phenyl)-5-oxo-oxazol-4-ylidenemethyl]-azetidine-2-carboxylic acid [1-carbamoyl-2-(4-hydroxy-phenyl)-ethyl]-amide (IC50 is 510 nM) [Tandon 2004]; 0.00068 mM for 1-[2-(2,4-dichloro-phenyl)-5-oxo-oxazol-4-ylidenemethyl]-pyrrolidine-2-carboxylic acid [1-carbamoyl-2-(4-hydroxy-phenyl)-ethyl]-amide (IC50 is 680 nM) [Tandon 2004]; 0.00076 mM for 1-[1-[2-(4-bromo-phenyl)-5-oxo-oxazol-4-ylidene]-butyl]-pyrrolidine-2-carboxylic acid [1-carbamoyl-2-(4-hydroxy-phenyl)-ethyl]-amide (IC50 is 760 nM) [Tandon 2004]; 0.00081 mM for 1-[[2-(4-bromo-phenyl)-5-oxo-oxazol-4-ylidene]-phenyl-methyl]-pyrrolidine-2-carboxylic acid [1-carbamoyl-2-(4-hydroxy-phenyl)-ethyl]-amide (IC50 is 810 nM) [Tandon 2004]; 0.00085 mM for 1-[1-[2-(4-bromo-phenyl)-5-oxo-oxazol-4-ylidene]-propyl]-pyrrolidine-2-carboxylic acid [1-carbamoyl-2-(4-hydroxy-phenyl)-ethyl]-amide (IC50 is 850 nM) [Tandon 2004]
IC50 in Staphylococcus aureus: 0.0011 mM for 1-[2-(4-bromo-phenyl)-5-oxo-oxazol-4-ylidenemethyl]-pyrrolidine-2-carboxylic acid [1-carbamoyl-2-(4-hydroxy-phenyl)-ethyl]-amide (IC50 is 1100 nM) [Tandon 2004]; 0.00167 mM for 1-[1-[2-(4-bromo-phenyl)-5-oxo-oxazol-4-ylidene]-ethyl]-pyrrolidine-2-carboxylic acid [1-carbamoyl-2-(4-hydroxy-phenyl)-ethyl]-amide (IC50 is 1670 nM) [Tandon 2004]; 0.0000003 mM for 2-([3-[(2,3,5-trichlorobenzyl)amino]propyl]amino)quinolin-4(1H)-one (IC50 is below 0.3 nM) [Jarvest 2004]; 0.000003 mM for 2-([3-[(3,5-dibromobenzyl)amino]propyl]amino)quinolin-4(1H)-one (IC50 is below 3 nM) [Jarvest 2004]; 0.000003 mM for 2-([3-[(2,4-dichloro-6-ethoxybenzyl)amino]propyl]amino)quinazolin-4(1H)-one (IC50 is below 3 nM) [Jarvest 2004]; 0.000003 mM for 2-([3-[(2,4-dichloro-6-ethoxybenzyl)amino]propyl]amino)thieno[3,2-d]pyrimidin-4(1H)-one (IC50 is below 3 nM) [Jarvest 2004]; 0.000003 mM for N-1H-benzimidazol-2-yl-N'-(2,4-dichloro-6-ethoxybenzyl)propane-1,3-diamine (IC50 is below 3 nM) [Jarvest 2004]; 0.000003 mM for 2-([3-[(2-bromo-4-chloro-6-ethoxybenzyl)amino]propyl]amino)quinazolin-4(1H)-one (IC50 is below 3 nM) [Jarvest 2004]; 0.000003 mM for 2-([3-[(2-bromo-4-chloro-6-ethoxybenzyl)amino]propyl]amino)thieno[3,2-d]pyrimidin-4(1H)-one (IC50 is below 3 nM) [Jarvest 2004]; 0.000003 mM for 2-([3-[(7-bromo-5-chloro-1,2,3,4-tetrahydroquinolin-4-yl)amino]propyl]amino)thieno[3,2-d]pyrimidin-4(1H)-one (IC50 is below 3 nM) [Jarvest 2004]; 0.000003 mM for 2-([3-[(7-ethyl-5-iodo-1,2,3,4-tetrahydroquinolin-4-yl)amino]propyl]amino)thieno[3,2-d]pyrimidin-4(1H)-one (IC50 is below 3 nM) [Jarvest 2004]; 0.0000033 mM for 2-([3-[(2-bromo-6-ethoxy-4-methoxybenzyl)amino]propyl]amino)thieno[3,2-d]pyrimidin-4(1H)-one (IC50 is 3.3 nM) [Jarvest 2004]; 0.0000038 mM for N-1H-benzimidazol-2-yl-N'-(2-bromo-4-chloro-6-ethoxybenzyl)propane-1,3-diamine (IC50 is 3.8 nM) [Jarvest 2004]; 0.0000039 mM for 2-([3-[(3,5-dibromobenzyl)amino]propyl]amino)thieno[3,2-d]pyrimidin-4(1H)-one (IC50 is 3.9 nM) [Jarvest 2004]; 0.000004 mM for 5-([3-[(3,5-dibromobenzyl)amino]propyl]amino)thieno[3,2-b]pyridin-7(4H)-one (IC50 is 4 nM) [Jarvest 2004]; 0.0000049 mM for 2-([3-[(2,4-dibromo-6-ethoxybenzyl)amino]propyl]amino)thieno[3,2-d]pyrimidin-4(1H)-one (IC50 is 4.9 nM) [Jarvest 2004]; 0.000005 mM for N-(3,5-dibromobenzyl)-N'-1H-imidazo[4,5-b]pyridin-2-ylpropane-1,3-diamine (IC50 is 5.0 nM) [Jarvest 2004]; 0.0000062 mM for 6-([3-[(3,5-dibromobenzyl)amino]propyl]amino)thieno[2,3-b]pyridin-4(7H)-one (IC50 is 6.2 nM) [Jarvest 2004]
IC50 in Staphylococcus aureus: 0.0000063 mM for N-[(4R)-6,8-dibromo-1,2,3,4-tetrahydroquinolin-4-yl]-N'-1H-imidazo[4,5-b]pyridin-2-ylpropane-1,3-diamine (IC50 is 6.3 nM) [Jarvest 2004]; 0.000007 mM for 2-([3-[(2-bromo-6-ethoxy-4-methoxybenzyl)amino]propyl]amino)quinazolin-4(1H)-one (IC50 is 7.0 nM) [Jarvest 2004]; 0.0000081 mM for 2-([3-[(3,5-dibromobenzyl)amino]propyl]amino)quinazolin-4(1H)-one (IC50 is 8.1 nM) [Jarvest 2004]; 0.0000082 mM for 2-([3-[(7-bromo-5-chloro-1,2,3,4-tetrahydroquinolin-4-yl)amino]propyl]amino)quinazolin-4(1H)-one (IC50 is 8.2 nM) [Jarvest 2004]; 0.0000097 mM for 2-([3-[(2,4-dibromo-6-ethoxybenzyl)amino]propyl]amino)quinazolin-4(1H)-one (IC50 is 9.7 nM) [Jarvest 2004]; 0.000011 mM for N-(6,8-dibromo-1,2,3,4-tetrahydroquinolin-4-yl)-N'-1H-imidazo[4,5-b]pyridin-2-ylpropane-1,3-diamine (IC50 is 11 nM) [Jarvest 2004]; 0.000014 mM for 2-([3-[(5,7-dibromo-1,2,3,4-tetrahydroquinolin-4-yl)amino]propyl]amino)thieno[3,2-d]pyrimidin-4(1H)-one (IC50 is 14 nM) [Jarvest 2004]; 0.000014 mM for N-1H-benzimidazol-2-yl-N'-(5,7-dibromo-1,2,3,4-tetrahydroquinolin-4-yl)propane-1,3-diamine (IC50 is 14 nM) [Jarvest 2004]; 0.000016 mM for N-1H-benzimidazol-2-yl-N'-(7-ethyl-5-iodo-1,2,3,4-tetrahydroquinolin-4-yl)propane-1,3-diamine (IC50 is 16 nM) [Jarvest 2004]; 0.000017 mM for N-1H-benzimidazol-2-yl-N'-(2,4-dibromo-6-ethoxybenzyl)propane-1,3-diamine (IC50 is 17 nM) [Jarvest 2004]; 0.000017 mM for N-1H-benzimidazol-2-yl-N'-(2-bromo-6-ethoxy-4-methoxybenzyl)propane-1,3-diamine (IC50 is 17 nM) [Jarvest 2004]; 0.000017 mM for 2-([3-[(7-ethyl-5-iodo-1,2,3,4-tetrahydroquinolin-4-yl)amino]propyl]amino)quinazolin-4(1H)-one (IC50 is 17 nM) [Jarvest 2004]; 0.000018 mM for N-(7-ethyl-5-iodo-1,2,3,4-tetrahydroquinolin-4-yl)-N'-1H-imidazo[4,5-b]pyridin-2-ylpropane-1,3-diamine (IC50 is 18 nM) [Jarvest 2004]; 0.000029 mM for N-1H-benzimidazol-2-yl-N'-(3,5-dibromobenzyl)propane-1,3-diamine (IC50 is 29 nM) [Jarvest 2004]; 0.000038 mM for 2-[3-[(3,4-dichlorobenzyl)amino]propoxy]quinolin-4(1H)-one (IC50 is 38 nM) [Jarvest 2004]; 0.000048 mM for N-[(4S)-6,8-dibromo-1,2,3,4-tetrahydroquinolin-4-yl]-N'-1H-imidazo[4,5-b]pyridin-2-ylpropane-1,3-diamine (IC50 is 48 nM) [Jarvest 2004]; 0.000054 mM for 2-([3-[(3,5-dibromobenzyl)amino]propyl]amino)-1H-indole-3-carbonitrile (IC50 is 54 nM) [Jarvest 2004]; 0.0001 mM for N-(1,4-dihydroquinolin-2-yl)-N'-(2,3,5-trichlorobenzyl)propane-1,3-diamine (IC50 is 0.0001 mM) [Jarvest 2004]; 0.00015 mM for 2-([3-[(3,5-dibromobenzyl)amino]propyl]amino)thieno[2,3-d]pyrimidin-4(1H)-one (IC50 is 150 nM) [Jarvest 2004]
IC50 in Staphylococcus aureus: 0.00033 mM for 1-[3-[(3,5-dibromobenzyl)amino]propyl]-3-phenylurea (IC50 is 330 nM) [Jarvest 2004]; 0.00058 mM for 2-([3-[(3,5-dibromobenzyl)amino]propyl]amino)-1,5,6,7-tetrahydro-4H-cyclopenta[d]pyrimidin-4-one (IC50 is 580 nM) [Jarvest 2004]; 0.00068 mM for 2-([3-[(3,4-dichlorobenzyl)amino]propyl]thio)quinolin-4(1H)-one (IC50 is 680 nM) [Jarvest 2004]; 0.001 mM for 2-([3-[(2,3,5-trichlorobenzyl)amino]propyl]amino)-4H-chromen-4-one (IC50 is 0.001 mM) [Jarvest 2004]; 0.001 mM for 2-([3-[(3,5-dibromobenzyl)amino]propyl]amino)-6-phenylpyrimidin-4(1H)-one (IC50 is 0.001 mM) [Jarvest 2004]; 0.0018 mM for 3-([3-[(2,3,5-trichlorobenzyl)amino]propyl]amino)-1,4-dihydronaphthalen-1-ol (IC50 is 0.0018 mM) [Jarvest 2004]; 0.0000011 mM for 2-[3-(3,4-dichlorobenzylamino)-propylamino]-1H-quinolin-4-one (isozyme MRSA) [Farhanullah 2006]; 0.0000023 mM for 2-[3-(3,4-dichlorobenzylamino)-2-hydroxypropylamino]-1H-quinolin-4-one [Farhanullah 2006]; 0.0000025 mM for 2-[3-(3,4-dichlorobenzylamino)-2-methoxypropylamino]-1H-quinolin-4-one [Farhanullah 2006]; 0.0000029 mM for 2-[3-(3,4-dichlorobenzylamino)-4-hydroxybutylamino]-1H-quinolin-4-one [Farhanullah 2006]; 0.0000186 mM for 2-[3-(3,4-dichlorobenzylamino)-1-hydroxymethylpropylamino]-1H-quinolin-4-one [Farhanullah 2006]; 0.00495 mM for 4-[3-(3,4-dichlorobenzylamino)propylamino]-1H-quinolin-2-one [Farhanullah 2006]; 0.0000034 mM for 2-[3-(3,4-dichlorobenzylamino)-2-propylamino]-1H-quinolin-4-one [Farhanullah 2008]; 0.0000119 mM for 2-[3-(3,4-dichlorobenzylamino)-2-hydroxymethylpropylamino]-1H-quinolin-4-one [Farhanullah 2008]; 0.000015 mM for 2-[3-(3,4-dichlorobenzylamino)-2-methoxymethylpropylamino]-1H-quinolin-4-one [Farhanullah 2008]; 0.0000247 mM for 2-[2-benzyloxy-3-(3,4-dichlorobenzylamino)-propylamino]-1H-quinolin-4-one [Farhanullah 2008]; 0.0000294 mM for 2-[2-allyloxy-3-(3,4-dichlorobenzylamino)-propylamino]-1H-quinolin-4-one [Farhanullah 2008]; 0.0000303 mM for 2-[3-(3,4-dichlorobenzylamino)-2-ethoxypropylamino]-1H-quinolin-4-one [Farhanullah 2008]; 0.0000396 mM for 2-[3-(3,4-dichlorobenzylamino)-2-dimethylaminopropylamino]-1H-quinolin-4-one [Farhanullah 2008]; 0.0000694 mM for benzoic acid 1-[(3,4-dichlorobenzylamino)-methyl]-2-(4-oxo-1,4-dihydroquinolin-2-ylamino)-ethyl ester [Farhanullah 2008]; 0.000091 mM for 2-[3-(3,4-dichlorobenzylamino)-2-isopropoxy-propylamino]-1H-quinolin-4-one [Farhanullah 2008]; 0.000102 mM for [1-[(3,4-dichlorobenzylamino)-methyl]-2-(4-oxo-1,4-dihydroquinolin-2-ylamino)ethyl]-carbamic acid tert-butyl ester [Farhanullah 2008]
IC50 in Staphylococcus aureus: 0.000102 mM for 2-[2-amino-3-(3,4-dichlorobenzylamino)-propylamino]-1H-quinolin-4-one tri(trifluoroacetic acid) [Farhanullah 2008]; 0.000131 mM for 2-[3-[bis-(3,4-dichlorobenzyl)-amino]-2-dimethylamino-propylamino]-1H-quinolin-4-one [Farhanullah 2008]
KM in Staphylococcus aureus: 0.00027 mM for tRNAMet (mutant G54S, aminoacylation reaction) [Green 2009]; 0.00041 mM for tRNAMet (mutant I57N/G54S, aminoacylation reaction) [Green 2009]; 0.00045 mM for tRNAMet (mutant I57N/A247E, aminoacylation reaction) [Green 2009]; 0.00057 mM for tRNAMet (mutant G54A/A64P, aminoacylation reaction) [Green 2009]; 0.00089 mM for tRNAMet (mutant I57N/I238F, aminoacylation reaction) [Green 2009]; 0.00093 mM for tRNAMet (mutant I57N, aminoacylation reaction) [Green 2009]; 0.001 mM for tRNAMet (wild-type, aminoacylation reaction) [Green 2009]; 0.0013 mM for tRNAMet (mutant A247E, aminoacylation reaction) [Green 2009]; 0.0017 mM for tRNAMet (mutant L213W, aminoacylation reaction) [Green 2009]; 0.0025 mM for tRNAMet (mutant G223C, aminoacylation reaction) [Green 2009]; 0.0032 mM for tRNAMet (mutant V108M, aminoacylation reaction) [Green 2009]; 0.01 mM for tRNAMet (mutant I57N/V242F, aminoacylation reaction) [Green 2009]; 0.02 mM for L-methionine (mutant I57N/V242F, ATP:diphosphate exchange reaction) [Green 2009]; 0.025 mM for L-methionine (mutant I57N, ATP:diphosphate exchange reaction) [Green 2009]; 0.075 mM for L-methionine (mutant G54S, ATP:diphosphate exchange reaction) [Green 2009]; 0.085 mM for L-methionine (mutant I57N/I238F, ATP:diphosphate exchange reaction) [Green 2009]; 0.1 mM for L-methionine (mutant L213W, ATP:diphosphate exchange reaction) [Green 2009]; 0.1 mM for L-methionine (wild-type, ATP:diphosphate exchange reaction) [Green 2009]; 0.14 mM for L-methionine (mutant V108M, ATP:diphosphate exchange reaction) [Green 2009]; 0.22 mM for L-methionine (mutant A247E, ATP:diphosphate exchange reaction) [Green 2009]; 0.25 mM for L-methionine (mutant I57N/A247E, ATP:diphosphate exchange reaction) [Green 2009]; 0.36 mM for L-methionine (mutant I57N/G54S, ATP:diphosphate exchange reaction) [Green 2009]; 0.5 mM for ATP (mutant G54S, ATP:diphosphate exchange reaction) [Green 2009]; 0.5 mM for ATP (wild-type, ATP:diphosphate exchange reaction) [Green 2009]; 0.595 mM for ATP (mutant L213W, ATP:diphosphate exchange reaction) [Green 2009]; 0.65 mM for ATP (mutant V108M, ATP:diphosphate exchange reaction) [Green 2009]; 0.68 mM for L-methionine (mutant G223C, ATP:diphosphate exchange reaction) [Green 2009]; 0.75 mM for ATP (mutant G223C, ATP:diphosphate exchange reaction) [Green 2009]; 0.76 mM for ATP (mutant G54A/A64P, ATP:diphosphate exchange reaction) [Green 2009]; 0.765 mM for ATP (mutant I57N/G54S, ATP:diphosphate exchange reaction) [Green 2009]
KM in Staphylococcus aureus: 0.81 mM for ATP (mutant I57N/V242F, ATP:diphosphate exchange reaction) [Green 2009]; 0.82 mM for ATP (mutant I57N, ATP:diphosphate exchange reaction) [Green 2009]; 1.07 mM for L-methionine (mutant G54A/A64P, ATP:diphosphate exchange reaction) [Green 2009]; 1.14 mM for ATP (mutant A247E, ATP:diphosphate exchange reaction) [Green 2009]; 1.61 mM for ATP (mutant I57N/I238F, ATP:diphosphate exchange reaction) [Green 2009]; 2.23 mM for ATP (mutant I57N/A247E, ATP:diphosphate exchange reaction) [Green 2009]
kcat in Staphylococcus aureus: 0.001 s-1 for tRNAMet (mutant G54A/A64P, aminoacylation reaction) [Green 2009]; 0.002 s-1 for tRNAMet (mutant I57N/G54S, aminoacylation reaction) [Green 2009]; 0.008 s-1 for tRNAMet (mutant I57N/A247E, aminoacylation reaction) [Green 2009]; 0.009 s-1 for tRNAMet (mutant G54S, aminoacylation reaction) [Green 2009]; 0.023 s-1 for tRNAMet (mutant I57N, aminoacylation reaction) [Green 2009]; 0.037 s-1 for tRNAMet (mutant G223C, aminoacylation reaction) [Green 2009]; 0.057 s-1 for tRNAMet (mutant A247E, aminoacylation reaction) [Green 2009]; 0.066 s-1 for tRNAMet (mutant I57N/I238F, aminoacylation reaction) [Green 2009]; 0.124 s-1 for tRNAMet (mutant I57N/V242F, aminoacylation reaction) [Green 2009]; 0.49 s-1 for tRNAMet (wild-type, aminoacylation reaction) [Green 2009]; 0.54 s-1 for tRNAMet (mutant L213W, aminoacylation reaction) [Green 2009]; 0.74 s-1 for tRNAMet (mutant V108M, aminoacylation reaction) [Green 2009]; 1 s-1 for L-methionine (mutant G54A/A64P, ATP:diphosphate exchange reaction) [Green 2009]; 5 s-1 for L-methionine (mutant G54S, ATP:diphosphate exchange reaction) [Green 2009]; 6 s-1 for L-methionine (mutant I57N/G54S, ATP:diphosphate exchange reaction) [Green 2009]; 10 s-1 for L-methionine (mutant G223C, ATP:diphosphate exchange reaction) [Green 2009]; 10 s-1 for L-methionine (mutant L213W, ATP:diphosphate exchange reaction) [Green 2009]; 11 s-1 for L-methionine (mutant A247E, ATP:diphosphate exchange reaction) [Green 2009]; 11 s-1 for L-methionine (mutant I57N/A247E, ATP:diphosphate exchange reaction) [Green 2009]; 13 s-1 for L-methionine (mutant I57N/I238F, ATP:diphosphate exchange reaction) [Green 2009]; 14 s-1 for L-methionine (mutant I57N, ATP:diphosphate exchange reaction) [Green 2009]; 14 s-1 for L-methionine (mutant I57N/V242F, ATP:diphosphate exchange reaction) [Green 2009]; 15 s-1 for L-methionine (mutant V108M, ATP:diphosphate exchange reaction) [Green 2009]; 25 s-1 for L-methionine (wild-type, ATP:diphosphate exchange reaction) [Green 2009]
Variants in Staphylococcus aureus: A247E (mutant MetRS) [Green 2009]; G223C (mutant MetRS) [Green 2009]; G54A/A64P (mutant MetRS) [Green 2009]; G54S (mutant MetRS) [Green 2009]; I57N (mutant MetRS) [Green 2009]; I57N/A247E (mutant MetRS) [Green 2009]; I57N/G54S (mutant MetRS) [Green 2009]; I57N/I238F (mutant MetRS) [Green 2009]; I57N/V242F (mutant MetRS) [Green 2009]; L213W (mutant MetRS) [Green 2009]; V108M (mutant MetRS) [Green 2009]
Subunits in Staphylococcus aureus: three-dimensional structure of MetRS by homology modeling method, overview [Bharatham 2007]
pH optimum in Staphylococcus aureus: 8 (tRNA aminoacylation assay) [Green 2009]
Temperature optimum in Staphylococcus aureus: 22 °C (tRNA aminoacylation assay at room temperature for 30 min for IC50 determinations) [Green 2009]; 30 °C (tRNA aminoacylation assay at 30°C for 1 to 7.5 min for initial rate determination) [Green 2009]
Cloning in Staphylococcus aureus: into an inducible Escherichia expression vector [Green 2009]
Purification in Staphylococcus aureus: by ammonium sulfate precipitation and anion-exchange chromatography on a Source 15Q column [Green 2009]
Application in Staphylococcus aureus: medicine (REP8839 is a selective inhibitor of methionyl-tRNA synthetase with antibacterial activity against a variety of gram-positive organisms) [Green 2009]; medicine (REP3123 represents a promising narrow spectrum, new mode-of-action agent with an excellent microbiological profile that warrants its further evaluation as a novel drug) [Critchley 2009]
Names used in Staphylococcus aureus: Methionyl tRNA synthetase [Tandon 2004, Jarvest 2004]; MetRS [Tandon 2004, Bharatham 2007, Green 2009, Critchley 2009]; MRS [Jarvest 2004, Farhanullah 2006]; methionyl-tRNA synthetase [Farhanullah 2006, Bharatham 2007, Farhanullah 2008, Green 2009, Critchley 2009]

References:
[Tandon 2004] Tandon, M.; Coffen, D.L.; Gallant, P.; Keith, D.; Ashwell, M.A. Potent and selective inhibitors of bacterial methionyl tRNA synthetase derived from an oxazolone-dipeptide scaffold (2004), Bioorg. Med. Chem. Lett., 14, 1909-1911.
[Jarvest 2004] Jarvest, R.L.; Armstrong, S.A.; Berge, J.M.; Brown, P.; Elder, J.S.; Brown, M.J.; Copley, R.C.; Forrest, A.K.; Hamprecht, D.W.; O'Hanlon, P.J.; Mitchell, D.J.; Rittenhouse, S.; Witty, D.R. Definition of the heterocyclic pharmacophore of bacterial methionyl tRNA synthetase inhibitors: potent antibacterially active non-quinolone analogues (2004), Bioorg. Med. Chem. Lett., 14, 3937-3941.
[Farhanullah 2006] Farhanullah, R.J.; Kim, S.Y.; Yoon, E.J.; Choi, E.C.; Kim, S.; Kang, T.; Samrin, F.; Puri, S.; Lee, J. Design and synthesis of quinolinones as methionyl-tRNA synthetase inhibitors (2006), Bioorg. Med. Chem., 14, 7154-7159.
[Bharatham 2007] Bharatham, N.; Bharatham, K.; Lee, K.W. Pharmacophore identification and virtual screening for methionyl-tRNA synthetase inhibitors (2007), J. Mol. Graph. Model., 25, 813-823.
[Farhanullah 2008] Farhanullah, ; Kang, T.; Yoon, E.J.; Choi, E.C.; Kim, S.; Lee, J. 2-[2-Substituted-3-(3,4-dichlorobenzylamino)propylamino]-1H-quinolin-4-ones as Staphylococcus aureus methionyl-tRNA synthetase inhibitors (2008), Eur. J. Med. Chem., 44, 239-250.
[Green 2009] Green, L.; Bullard, J.; Ribble, W.; Dean, F.; Ayers, D.; Ochsner, U.; Janjic, N.; Jarvis, T. Inhibition of methionyl-tRNA synthetase by REP8839 and effects of resistance mutations on enzyme activity (2009), Antimicrob. Agents Chemother., 53, 86-94.
[Critchley 2009] Critchley, I.A.; Green, L.S.; Young, C.L.; Bullard, J.M.; Evans, R.J.; Price, M.; Jarvis, T.C.; Guiles, J.W.; Janjic, N.; Ochsner, U.A. Spectrum of activity and mode of action of REP3123, a new antibiotic to treat Clostridium difficile infections (2009), J. Antimicrob. Chemother., 63, 954-963.